Regulator: SMAD3
Type: protein
Organism: Homo sapiens
Identifier: P84022
Protein name: SMAD family member 3

Targets:
- SMAD3 up-regulates FOXP3. PMID 15367216, PMID 19701891
- SMAD3 up-regulates Fibrosis (phenotype) (indirect). PMID 30017632
- SMAD3 up-regulates the activity of LEF1 (indirect). PMID 10890911
- SMAD3 up-regulates NOTCH (protein family) by binding. PMID 14638857
- SMAD3 up-regulates NOTCH1 by binding. PMID 14638857
- SMAD3 up-regulates the activity of SMAD3 by binding. PMID 9670020
- SMAD3 up-regulates the activity of SMAD4 by binding. PMID 9843571
- SMAD3 down-regulates the activity of CEBPA by binding. PMID 12524424
- SMAD3 down-regulates the activity of CEBPB by binding. PMID 12524424
- SMAD3 down-regulates the activity of FOXA1 by binding. PMID 18003659
- SMAD3 down-regulates the activity of MYOD1 by binding. PMID 11711431
- SMAD3 down-regulates the activity of NKX2-1 by binding. PMID 18003659
- SMAD3 down-regulates the activity of PAX6 by binding. PMID 17251190
- SMAD3 down-regulates the activity of PAX8 by binding. PMID 14623893
- SMAD3 down-regulates the activity of RUNX2 by binding. PMID 11331591
- SMAD3 is a component of SMAD3/JUN (complex). PMID 9732876
- SMAD3 is a component of SMAD3/PIAS3 (complex). PMID 26194464
- SMAD3 is a component of SMAD3/SMAD4 (complex). PMID 9843571
- SMAD3 increases the expression of CDKN2B by transcriptional regulation (indirect). PMID 23032366
- SMAD3 represses the expression of BCL2 by transcriptional regulation (indirect). PMID 16766264
- SMAD3 represses the expression of CDC25A by transcriptional regulation (indirect). PMID 22740686
- SMAD3 represses the expression of MYC by transcriptional regulation. PMID 14993291, PMID 11689553